1-chloro-2-nitrobenzene degradation (MetaCyc pathway)

1 reaction in ModelSEED biochemistry, ordered through shared intermediates.

1. NADH + O2 + H+ + 2-Chloronitrobenzene => NAD + Nitrite + 3-Chlorocatechol
  unnamed reaction, rxn42218

Classes: Dinitrotoluene Degradation; Nitroaromatic Compound Degradation; Aromatic Compound Degradation; Degradation/Utilization/Assimilation